Reaction: a (12S)-12-methyltetradecanoyl-[acp] (MNXM1133787) + H2O (WATER) = (12S)-12-methyltetradecanoate (MNXM1364064) + H(+) (MNXM1) + a soluble [acyl-carrier protein] (MNXM740695)
Mass and charge balanced.
Compounds:
- a (12S)-12-methyltetradecanoyl-[acp] (MNXM1133787; metacycM:12-methyltetradecanoyl-ACPs), C29H53N3O9PS*2, charge -1, SMILES [*]N[C@@H](COP(=O)([O-])OCC(C)(C)[C@@H](O)C(=O)NCCC(=O)NCCSC(=O)CCCCCCCCCC[C@@H](C)CC)C([*])=O
- H2O (WATER; mnx:WATER), H2O, charge 0, SMILES [H]O[H]
- (12S)-12-methyltetradecanoate (MNXM1364064; metacycM:CPD-9917), C15H29O2, charge -1, SMILES CC[C@H](C)CCCCCCCCCCC(=O)[O-]
- H(+) (MNXM1; mnx:PROTON), H, charge 1, SMILES [H+]
- a soluble [acyl-carrier protein] (MNXM740695; metacycM:ACP), C14H25N3O8PS*2, charge -1, SMILES [*]N[C@@H](COP(=O)([O-])OCC(C)(C)[C@@H](O)C(=O)NCCC(=O)NCCS)C([*])=O

The same reaction in each source database:
- MetaCyc: a (12S)-12-methyltetradecanoyl-[acp] + H2O => (12S)-12-methyltetradecanoate + a soluble [acyl-carrier protein] + H+

Names: oleoyl-[acyl-carrier-protein] hydrolase
EC numbers: 3.1.2.14 (oleoyl-[acyl-carrier-protein] hydrolase)
Source identifiers: MetaCyc RXN-21716
MetaNetX MNXR193356
